Ligand: GDPD5
Organism: Arabidopsis thaliana
Protein name: Glycerophosphodiester phosphodiesterase GDPD5

Receptors in cell-cell communication lists:
FLR1 (Leucine-rich repeat protein FLOR 1): listed by PlantPhoneDB; from plant.MAP
SCAMP5 (Secretory carrier-associated membrane protein 4): listed by PlantPhoneDB; from STRING